Caption: Originally proposed tricin biosynthetic pathway. FNSI, flavone synthase I; FNSII, flavone synthase II; F3'H, flavonoid 3'-hydroxylase; F3'5'H, flavonoid 3',5'-hydroxylase; and FOMT, flavonoid O-methyltransferase. In green: general phenylpropanoid pathway. In purple: flavonoid biosynthetic pathway. Dotted arrows: originally proposed tricin biosynthetic pathway.
Paper: Tricin Biosynthesis and Bioengineering. Pui Ying Lam, et al. Front Plant Sci. 2021;12:733198. PMC8426635, F4
Pathway figure: Tricin Biosynthesis and Bioengineering
